Candidate Homo sapiens genes, from OCR of the figure and alias matching: ATM, ATR, BRCA1, FANCA, FANCI, SLX4, FANCD2, BRCA2

Caption: Genes identified in the analyses are shown in red. When DNA is damaged, damage sensors promote recruitment and assembly of a repair complex comprised of Fanconi Anemia (FA) genes, BRCA1 and other proteins to the site of damage.
Paper: Mechanistic Phenotypes: An Aggregative Phenotyping Strategy to Identify Disease Mechanisms Using GWAS Data. Jonathan D. Mosley, et al. PLoS One. 2013;8(12):e81503. PMC3861317, F3
Pathway figure: Mechanistic Phenotypes: An Aggregative Phenotyping Strategy to Identify Disease Mechanisms Using GWAS Data
